Target: FASTKD3
Organism: Homo sapiens
Identifier: Q14CZ7
Protein name: FAST kinase domain-containing protein 3, mitochondrial

Regulation collected from pathway and interaction resources:
Small molecules without a cited paper, each acts on FASTKD3: 5386 [CancerDrugsDB]

Intercellular roles and location: intracellular